Schematic description of kinase signaling pathways in Huntington’s disease
Protein kinases in neurodegenerative diseases: current understandings and implications for drug discovery. Xiaolei Wu, et al. Signal Transduct Target Ther. 2025;10(NA). PMC12056177, F9

Schematic description of kinase signaling pathways in Huntington’s disease. mHTT promotes neuronal apoptosis and inflammatory responses by inhibiting ERK and activating the p38, JNK, and IKKβ signaling pathways. It establishes connections with HTT via the MEK/ERK and AKT signaling pathways, regulating neuronal autophagy, neuroprotection, and glucose uptake pathways. In addition to causing DNA damage by itself, mHTT’s aggregation also leads to pancreatic β-cells damage and activation of CDK5 through its interaction with IRS-2. The aberrant activation of CDK5 reduces microtubule stability, which, in turn, contributes to the exacerbation of mHTT pathology. In addition, the activation of the IKKβ signaling pathway by AKT promotes neuroinflammatory responses, while the inhibition of the JNK signaling cascade by AKT hinders cell apoptosis. The regulatory network formed by the mutual activation and inhibition of kinases plays distinct roles in different stages of the HD pathological process. This figure was created with BioRender.com

Candidate Homo sapiens genes, from OCR of the figure and alias matching: MTOR, IGF1, HTT, BDNF, CDK5
